Kinetic measurements of one enzymatic reaction
Methanocaldococcus jannaschii: homoaconitate hydratase (EC 4.2.1.36), hacA (Q58409), hacB (Q58667), hacA (Q58409). Source: Methanogen homoaconitase catalyzes both hydrolyase reactions in coenzyme B biosynthesis (PMID 18765671).
  reverse direction; rate law Michaelis-Menten; recombinant; pH 8.5, 60 °C; Km(But-1-ene-1,2,4-tricarboxylate) 2.5e-05 ± 3e-06 M, concentration(unknown compound) 0.01 mg/ml, kcat 1.5 s^-1, Vmax 2.333e-05 ± 6.667e-07 mol s^-1 g^-1, kcat/Km(But-1-ene-1,2,4-tricarboxylate) 5.9e+04 M^-1 s^-1
Thermus thermophilus: homoaconitate hydratase (EC 4.2.1.36), hacA (Q9ZNE0), hacB (Q9ZND9). Source: Kinetics and product analysis of the reaction catalysed by recombinant homoaconitase from Thermus thermophilus (PMID 16524361).
  reverse direction; rate law Michaelis-Menten; recombinant; pH 8, 60 °C; concentration(unknown compound) 0.0025 mg/ml, kcat 1.3 ± 0.2 s^-1, concentration(But-1-ene-1,2,4-tricarboxylate) 5e-06 to 0.0005 M, Km(But-1-ene-1,2,4-tricarboxylate) 8.2e-06 ± 2e-07 M
  forward direction; rate law Michaelis-Menten; recombinant; pH 8, 60 °C; Km(Homoisocitrate) 3.6e-05 ± 1e-06 M, kcat 4.6 ± 0.4 s^-1, concentration(unknown compound) 0.02 mg/ml

Reaction: Homoisocitrate <-> H2O + But-1-ene-1,2,4-tricarboxylate (SABIO-RK)